ABCB5 (Homo sapiens): relations recorded in Comparative Toxicogenomics Database
Pathway Commons computed the links between genes from records about chemicals. Many just mean that two genes share a chemical or a treatment in the cited papers.

ABCB5 catalyses a step that follows the step catalysed by ABCB1 [PMID 15861398, 15899824]; ABCG2 [PMID 15899824, 19232821]; AKR1B1 [PMID 15899824, 37257577]; SLC22A4 [PMID 15899824, 37453608]; SLC22A5 [PMID 15899824, 37453608]; SLC29A4 [PMID 15899824, 37453608]; SLC9A1 [PMID 15899824].
ABCB5 is affected by CGP 52608 [PMID 28238834]; N(alpha)-methyl-L-tryptophan [PMID 31054353]; Resveratrol [PMID 23557933]; S-(1,2-dichlorovinyl)-L-cysteine [PMID 35811015]; aflatoxin B1 [PMID 21641981, 27153756, 30157460]; bisphenol A [PMID 31601247]; calcitriol [PMID 16002434]; cisplatin [PMID 30871063]; folic acid [PMID 21867686]; fulvestrant [PMID 31601247]; hydralazine [PMID 17183730]; lipopolysaccharide [PMID 35811015]; methotrexate [PMID 24449571]; propanal [PMID 26079696]; silicon dioxide [PMID 25895662]; valproic acid [PMID 17183730, 28001369].
ABCB5 is in a complex with RORA.